Reaction: H2O + 2-Naphthyl phenyl phosphonate <-> beta-Naphthol + Phenyl phosphonate (SABIO-RK)

Bos taurus: phosphodiesterase I (EC 3.1.4.1), ENPP3 (P15396). Source: Enzymic hydrolysis of phosphonate esters. Reaction mechanism of intestinal 5'-nucleotide phosphodiesterase (PMID 191060).
  H2O + 2-Naphthyl phenyl phosphonate => Phenyl phosphonate + beta-Naphthol; tissue intestine; rate law Ping Pong Bi Bi; pH 8, 30 °C; Vmax 0.013 mol s^-1 g^-1, Km(2-Naphthyl phenyl phosphonate) 0.018 M